Pathway figure: Physiological and molecular mechanisms of glycine betaine in alleviating Na2SO4 stress in Glycyrrhiza uralensis
Paper: Physiological and molecular mechanisms of glycine betaine in alleviating Na2SO4 stress in Glycyrrhiza uralensis
. Junjun Gu, et al. Front Plant Sci. 2025;16(NA). PMC12674169, F13

Caption: KEGG enrichment pathway map of DMs and DEGs (A) Phenylpropanoid biosynthesis pathway; (B) Flavonoid biosynthesis pathway; (C) Flavone and flavonol biosynthesis pathway; The log2(FC) values of metabolites and genes are displayed as labels; Circles represent metabolites: blue indicates downregulated DMs, and yellow indicates upregulated ones; Rectangles represent genes: green indicates DEGs with decreased expression levels, and red indicates those with increased expression levels
